IL9R (interleukin 9 receptor)
Signalling relations curated in SPIKE. Organism: Homo sapiens.

Member of: Cytokine receptors (family)
Interacts with: KAT5 [PMID 10486269]; YWHAZ [PMID 10642536]; VCP [PMID 11086075]; JAK1 [PMID 8756628]; IL2RG [PMID 7718508]; IL9 [PMID 1376929]